Inorganic Ion Transport and Metabolism in Escherichia coli UTI89
Subsystem of iUTI89_1310, a genome-scale metabolic model of Escherichia coli UTI89. It holds 118 reactions and 73 genes.

1. Silver transport out via proton antiport
   Silver [cytosol] + H+ [extracellular space] => Silver [extracellular space] + H+ [cytosol]
   Genes: cusC [UTI89_C0572] and ylcC [UTI89_C0573] and UTI89_C0574 and cusA [UTI89_C0575]
   MetaNetX MNXR95620

2. Aerobactin reductase
   2 Aerobactin + FADH2 => 2 Aerobactin minus Fe3 + FAD + 2 Fe2+ + 2 H+  (cytosol)
   MetaNetX MNXR95924

3. Aerobactin secretion (to periplasm)
   Aerobactin minus Fe3 [cytosol] + H+ [periplasm] => Aerobactin minus Fe3 [periplasm] + H+ [cytosol]
   MetaNetX MNXR95931

4. Iron (Fe+2) transport out via proton antiport (periplasm)
   Fe2+ [cytosol] + H+ [periplasm] => Fe2+ [periplasm] + H+ [cytosol]
   Genes: yiiP [UTI89_C4498]
   Rhea 29441, 29439; MetaNetX MNXR99506

5. Iron (II) transport via ABC system (periplasm)
   ATP [cytosol] + Fe2+ [periplasm] + H2O [cytosol] => ADP [cytosol] + Fe2+ [cytosol] + H+ [cytosol] + Phosphate [cytosol]
   Genes: feoB [UTI89_C3910]
   MetaNetX MNXR99504

6. Iron (II) transport in via proton symport (periplasm)
   Fe2+ [periplasm] + H+ [periplasm] => Fe2+ [cytosol] + H+ [cytosol]
   Genes: mntH [UTI89_C2724]
   Rhea 29579, 29582; MetaNetX MNXR99501

7. Iron (+2) transport in via permease (no H+)
   Fe2+ [periplasm] => Fe2+ [cytosol]
   Genes: zupT [UTI89_C3477]
   Rhea 28488, 28487; MetaNetX MNXR99505

8. Ferroxidase, EC 1.16.3.1
   4 Fe2+ + 4 H+ + O2 => 4 Iron (Fe3+) + 2 H2O  (periplasm)
   Genes: cueO [UTI89_C0136]
   Rhea 11437, 11149; KEGG R00078; MetaNetX MNXR99561

9. Iron (III) transport via ABC system (periplasm to cytoplasm), EC 3.6.3.30
   ATP [cytosol] + Iron (Fe3+) [periplasm] + H2O [cytosol] => ADP [cytosol] + Iron (Fe3+) [cytosol] + H+ [cytosol] + Phosphate [cytosol]
   Rhea 12335, 12332; MetaNetX MNXR99525

10. Aerobactin reductase
   2 Aerobactin + Reduced FMN => 2 Aerobactin minus Fe3 + 2 Fe2+ + FMN + 2 H+  (cytosol)
   MetaNetX MNXR95925

11. Aerobactin reductase
   2 Aerobactin + Reduced riboflavin => 2 Aerobactin minus Fe3 + 2 Fe2+ + 2 H+ + Riboflavin  (cytosol)
   MetaNetX MNXR95926

12. Aerobactin Fe-loading reaction (spontaneous)
   Aerobactin minus Fe3 + Iron (Fe3+) => Aerobactin  (extracellular space)
   Genes: none (spontaneous)
   MetaNetX MNXR95928

13. Calcium (Ca+2) transport out via proton antiport (periplasm)
   Calcium [cytosol] + H+ [periplasm] => Calcium [periplasm] + H+ [cytosol]
   Genes: chaA [UTI89_C1411]
   MetaNetX MNXR96437

14. Calcium / sodium antiporter (1:1)
   Calcium [cytosol] + Sodium [periplasm] <=> Calcium [periplasm] + Sodium [cytosol]
   Genes: yrbG [UTI89_C3632]
   Rhea 29258, 29256; MetaNetX MNXR96460

15. Cyanide sulfurtransferase (periplasmic), EC 2.8.1.1
   Hydrogen cyanide + Thiosulfate => H+ + Sulfite + Thiocyanate  (periplasm)
   Genes: pspE [UTI89_C1578]
   Rhea 16883, 16884; KEGG R01931; MetaNetX MNXR138187

16. Chloride transport out via proton antiport (2:1) (periplasm)
   2 Chloride [periplasm] + H+ [cytosol] => 2 Chloride [cytosol] + H+ [periplasm]
   Genes: yadQ [UTI89_C0171] or ynfJ [UTI89_C1779]
   Rhea 29569, 29567; MetaNetX MNXR96796

17. Coprogen(Fe(III)) reductase
   2 Coprogen + FADH2 => 2 Coprogen unloaded (no Fe(III)) + FAD + 2 Fe2+ + 2 H+  (cytosol)
   MetaNetX MNXR96868

18. Coprogen unloaded secretion
   Coprogen unloaded (no Fe(III)) [cytosol] + H+ [periplasm] => Coprogen unloaded (no Fe(III)) [periplasm] + H+ [cytosol]
   MetaNetX MNXR96872

19. Coprogen unloaded secretion (extracellular)
   Coprogen unloaded (no Fe(III)) [periplasm] + H+ [periplasm] => Coprogen unloaded (no Fe(III)) [extracellular space] + H+ [cytosol]
   MetaNetX MNXR96871

20. Coprogen Fe-loading reaction (spontaneaous)
   Coprogen unloaded (no Fe(III)) + Iron (Fe3+) => Coprogen  (extracellular space)
   Genes: none (spontaneous)
   MetaNetX MNXR96874

21. Coprogen(Fe(III)) reductase
   2 Coprogen + Reduced FMN => 2 Coprogen unloaded (no Fe(III)) + 2 Fe2+ + FMN + 2 H+  (cytosol)
   MetaNetX MNXR96869

22. Coprogen(Fe(III)) reductase
   2 Coprogen + Reduced riboflavin => 2 Coprogen unloaded (no Fe(III)) + 2 Fe2+ + 2 H+ + Riboflavin  (cytosol)
   MetaNetX MNXR96870

23. Ferric-dicitrate transport via ABC system (periplasm)
   ATP [cytosol] + Fe(III)hydroxamate [periplasm] + H2O [cytosol] => ADP [cytosol] + Fe(III)hydroxamate [cytosol] + H+ [cytosol] + Phosphate [cytosol]
   Genes: fhuB [UTI89_C0169] and fhuC [UTI89_C0167] and fhuD [UTI89_C0168]
   MetaNetX MNXR99519

24. Fe(III)hydroxamate reductase
   FADH2 + 2 Fe(III)hydroxamate => FAD + 2 Fe2+ + 2 Fe(III)hydoxamate, unloaded + 2 H+  (cytosol)
   MetaNetX MNXR99514

25. Fe(III)hydroxamate unloaded secretion
   Fe(III)hydoxamate, unloaded [cytosol] + H+ [periplasm] => Fe(III)hydoxamate, unloaded [periplasm] + H+ [cytosol]
   MetaNetX MNXR99517

26. Fe(III)hydroxamate unloaded secretion (extracellular)
   Fe(III)hydoxamate, unloaded [periplasm] + H+ [periplasm] => Fe(III)hydoxamate, unloaded [extracellular space] + H+ [cytosol]
   MetaNetX MNXR99518

27. Fe(III) hydroxamate Fe-loading reaction (spontaneaous)
   Iron (Fe3+) + Fe(III)hydoxamate, unloaded => Fe(III)hydroxamate  (extracellular space)
   Genes: none (spontaneous)
   MetaNetX MNXR99520

28. Fe(III)hydroxamate reductase
   2 Fe(III)hydroxamate + Reduced FMN => 2 Fe2+ + 2 Fe(III)hydoxamate, unloaded + FMN + 2 H+  (cytosol)
   MetaNetX MNXR99515

29. Fe(III)hydroxamate reductase
   2 Fe(III)hydroxamate + Reduced riboflavin => 2 Fe2+ + 2 Fe(III)hydoxamate, unloaded + 2 H+ + Riboflavin  (cytosol)
   MetaNetX MNXR99516

30. FMNH2-dependent monooxygenase, EC 1.14.14.5
   Reduced FMN + Isethionic acid + O2 => FMN + Glycolaldehyde + H2O + H+ + Sulfite  (cytosol)
   Genes: ycbN [UTI89_C1007]
   Rhea 29718, 29715; MetaNetX MNXR99485

31. Ferrichrome transport via ABC system (periplasm), EC 3.6.3.34
   ATP [cytosol] + Ferrichrome [periplasm] + H2O [cytosol] => ADP [cytosol] + Ferrichrome [cytosol] + H+ [cytosol] + Phosphate [cytosol]
   Genes: fhuB [UTI89_C0169] and fhuC [UTI89_C0167] and fhuD [UTI89_C0168]
   MetaNetX MNXR99535

32. Ferrichrome reductase
   FADH2 + 2 Ferrichrome => FAD + 2 Fe2+ + 2 Ferrichrome minus Fe(III) + 2 H+  (cytosol)
   MetaNetX MNXR99530

33. Ferrichrome (minus Fe) secretion (to periplasm)
   Ferrichrome minus Fe(III) [cytosol] + H+ [periplasm] => Ferrichrome minus Fe(III) [periplasm] + H+ [cytosol]
   MetaNetX MNXR99534

34. Ferrichrome (minus Fe) secretion (to extracellular)
   Ferrichrome minus Fe(III) [periplasm] + H+ [periplasm] => Ferrichrome minus Fe(III) [extracellular space] + H+ [cytosol]
   MetaNetX MNXR99533

35. Ferrichrome Fe(III)-loading reaction (spontaneous)
   Iron (Fe3+) + Ferrichrome minus Fe(III) => Ferrichrome  (extracellular space)
   Genes: none (spontaneous)
   MetaNetX MNXR99536

36. Ferrichrome reductase
   2 Ferrichrome + Reduced FMN => 2 Fe2+ + 2 Ferrichrome minus Fe(III) + FMN + 2 H+  (cytosol)
   MetaNetX MNXR99531

37. Ferrichrome reductase
   2 Ferrichrome + Reduced riboflavin => 2 Fe2+ + 2 Ferrichrome minus Fe(III) + 2 H+ + Riboflavin  (cytosol)
   MetaNetX MNXR99532

38. FMNH2-dependent monooxygenase (methanesulfonate), EC 1.14.14.34, 1.14.14.5
   Reduced FMN + Methanesulfonate + O2 => Formaldehyde + FMN + H2O + H+ + Sulfite  (cytosol)
   Genes: ycbN [UTI89_C1007]
   Rhea 29307, 29309; KEGG R10206; MetaNetX MNXR99487

39. FMNH2-dependent monooxygenase (ethanesulfonate)
   Ethanesulfonate + Reduced FMN + O2 => Acetaldehyde + FMN + H2O + H+ + Sulfite  (cytosol)
   Genes: ycbN [UTI89_C1007]
   Rhea 29730, 29727; MetaNetX MNXR99489

40. FMNH2-dependent monooxygenase (butanesulfonate), EC 1.14.14.5
   Butanesulfonate + Reduced FMN + O2 => Butanal + FMN + H2O + H+ + Sulfite  (cytosol)
   Genes: ycbN [UTI89_C1007]
   MetaNetX MNXR99491

41. FMNH2-dependent monooxygenase (sulfoacetate)
   Reduced FMN + O2 + Sulfoacetate => FMN + Glyoxylate + H2O + H+ + Sulfite  (cytosol)
   Genes: ycbN [UTI89_C1007]
   Rhea 29312, 29311; MetaNetX MNXR99495

42. Fe-enterobactin transport via ABC system (periplasm), EC 3.6.3.34
   ATP [cytosol] + Fe-enterobactin [periplasm] + H2O [cytosol] => ADP [cytosol] + Fe-enterobactin [cytosol] + H+ [cytosol] + Phosphate [cytosol]
   Genes: fepB [UTI89_C0594] and fepC [UTI89_C0590] and fepD [UTI89_C0592] and fepG [UTI89_C0591]
   MetaNetX MNXR99546

43. Enterochelin Esterase (Fe containing)
   Fe-enterobactin + 3 H2O => 3 2,3-dihydroxybenzoylserine + Iron (Fe3+) + 3 H+  (cytosol)
   Genes: fes [UTI89_C0586]
   Rhea 30114, 30111; MetaNetX MNXR97935

44. Fe-enterobactin reduction (Fe(III)-unloading)
   FADH2 + 2 Fe-enterobactin => 2 Enterochelin + FAD + 2 Fe2+ + 2 H+  (cytosol)
   MetaNetX MNXR99543

45. Enterochelin Esterase, EC 3.1.1
   Enterochelin + 3 H2O => 3 2,3-dihydroxybenzoylserine + 3 H+  (cytosol)
   Genes: fes [UTI89_C0586]
   Rhea 28021, 28019; MetaNetX MNXR97934

46. Glycosyl transferase
   Enterochelin + UDPglucose => Enterobactin monoglycosylated + H+ + UDP  (cytosol)
   Genes: iroB [UTI89_C1122]
   MetaNetX MNXR142828

47. Glycosyl transferase
   Enterobactin monoglycosylated + UDPglucose => H+ + Salmochelin-S4 + UDP  (cytosol)
   Genes: iroB [UTI89_C1122]
   MetaNetX MNXR142829

48. Enterobactin hydrolase
   Enterochelin + H2O => 2-3-dihydroxybenzoylserine trimer  (cytosol)
   Genes: fes [UTI89_C0586]
   MetaNetX MNXR97938

49. Fe-enterobactin reduction (Fe(III)-unloading)
   2 Fe-enterobactin + Reduced FMN => 2 Enterochelin + 2 Fe2+ + FMN + 2 H+  (cytosol)
   MetaNetX MNXR99544

50. Fe-enterobactin reduction (Fe(III)-unloading)
   2 Fe-enterobactin + Reduced riboflavin => 2 Enterochelin + 2 Fe2+ + 2 H+ + Riboflavin  (cytosol)
   MetaNetX MNXR99545

51. Enterochelin transport (secretion periplasm)
   Enterochelin [periplasm] + H+ [periplasm] => Enterochelin [extracellular space] + H+ [cytosol]
   Genes: tolC [UTI89_C3469]
   MetaNetX MNXR99548

52. Enterobactin Fe(III) binding (spontaneous)
   Enterochelin + Iron (Fe3+) => Fe-enterobactin  (extracellular space)
   Genes: none (spontaneous)
   MetaNetX MNXR99547

53. Ferric 2,3-dihydroxybenzoylserine transport via ABC system (periplasm)
   ATP [cytosol] + Ferric 2,3-dihydroxybenzoylserine [periplasm] + H2O [cytosol] => ADP [cytosol] + Ferric 2,3-dihydroxybenzoylserine [cytosol] + H+ [cytosol] + Phosphate [cytosol]
   Genes: fepB [UTI89_C0594] and fepC [UTI89_C0590] and fepD [UTI89_C0592] and fepG [UTI89_C0591]
   MetaNetX MNXR99511

54. Release of Fe(III) from ferric 2,3-dihydroxybenzoylserine
   Ferric 2,3-dihydroxybenzoylserine => 2,3-dihydroxybenzoylserine + Iron (Fe3+)  (cytosol)
   MetaNetX MNXR99510

55. Ferroxamine transport via ABC system (periplasm)
   ATP [cytosol] + Generic ferrioxamine-Fe-III [periplasm] + H2O [cytosol] => ADP [cytosol] + Generic ferrioxamine-Fe-III [cytosol] + H+ [cytosol] + Phosphate [cytosol]
   Genes: fhuB [UTI89_C0169] and fhuC [UTI89_C0167] and fhuD [UTI89_C0168]
   MetaNetX MNXR143100

56. Ferroxamine reductase
   FADH2 + 2 Generic ferrioxamine-Fe-III => FAD + 2 Fe2+ + 2 Ferroxamine minus Fe(3) + 2 H+  (cytosol)
   Genes: fhuF [UTI89_C5073]
   MetaNetX MNXR143097

57. Ferroxamine (minus Fe3) secretion (to periplasm)
   Ferroxamine minus Fe(3) [cytosol] + H+ [periplasm] => Ferroxamine minus Fe(3) [periplasm] + H+ [cytosol]
   MetaNetX MNXR99555

58. Ferroxamine (minus Fe3) secretion (to extracellular)
   Ferroxamine minus Fe(3) [periplasm] + H+ [periplasm] => Ferroxamine minus Fe(3) [extracellular space] + H+ [cytosol]
   MetaNetX MNXR99554

59. Ferroxamine Fe3-loading reaction (spontaneous)
   Iron (Fe3+) + Ferroxamine minus Fe(3) => Generic ferrioxamine-Fe-III  (extracellular space)
   Genes: none (spontaneous)
   MetaNetX MNXR143101

60. Ferroxamine reductase
   2 Generic ferrioxamine-Fe-III + Reduced FMN => 2 Fe2+ + 2 Ferroxamine minus Fe(3) + FMN + 2 H+  (cytosol)
   Genes: fhuF [UTI89_C5073]
   MetaNetX MNXR143098

61. Ferroxamine reductase
   2 Generic ferrioxamine-Fe-III + Reduced riboflavin => 2 Fe2+ + 2 Ferroxamine minus Fe(3) + 2 H+ + Riboflavin  (cytosol)
   Genes: fhuF [UTI89_C5073]
   MetaNetX MNXR143099

62. Copper (Cu +1) ABC transporter (periplasm), EC 3.6.3.54
   ATP [cytosol] + Cu+ [cytosol] + H2O [cytosol] => ADP [cytosol] + Cu+ [periplasm] + H+ [cytosol] + Phosphate [cytosol]
   Genes: ybaR [UTI89_C0515]
   Rhea 25795, 25794; MetaNetX MNXR96949

63. Cuprous Oxidase (Cu+1), EC 1.16.3
   4 Cu+ + 4 H+ + O2 => 4 Copper + 2 H2O  (periplasm)
   Genes: cueO [UTI89_C0136]
   Rhea 30086, 30085; MetaNetX MNXR96948

64. Copper transport in via permease (no H+)
   Copper [periplasm] => Copper [cytosol]
   Genes: zupT [UTI89_C3477]
   Rhea 28705, 28706; MetaNetX MNXR96951

65. Copper (Cu+2) ABC transporter (periplasm), EC 3.6.3.4
   ATP [cytosol] + Copper [cytosol] + H2O [cytosol] => ADP [cytosol] + Copper [periplasm] + H+ [cytosol] + Phosphate [cytosol]
   Genes: zntA [UTI89_C3984]
   Rhea 10376, 10377; MetaNetX MNXR96950

66. Hydrogen sulfide oxidation
   Hydrogen sulfide + 2 O2 => 2 H+ + Sulfate  (cytosol)
   MetaNetX MNXR100493

67. Mercury (Hg+2) ABC transporter (periplasm)
   ATP [cytosol] + H2O [cytosol] + Mercury charged 2 [cytosol] => ADP [cytosol] + H+ [cytosol] + Mercury charged 2 [periplasm] + Phosphate [cytosol]
   Genes: zntA [UTI89_C3984]
   MetaNetX MNXR100623

68. Mercury (Hg+2) transport out via proton antiport (periplasm)
   H+ [periplasm] + Mercury charged 2 [cytosol] => H+ [cytosol] + Mercury charged 2 [periplasm]
   Genes: yiiP [UTI89_C4498]
   MetaNetX MNXR100624

69. Sodium transport out via proton antiport (cytoplasm to periplasm)
   H+ [periplasm] + Sodium [cytosol] => H+ [cytosol] + Sodium [periplasm]
   Genes: cmr [UTI89_C0845] or chaA [UTI89_C1411]
   Rhea 29422, 29420; MetaNetX MNXR101803

70. Molybdate transport via ABC system (periplasm), EC 3.6.3.29
   ATP [cytosol] + H2O [cytosol] + Molybdate [periplasm] => ADP [cytosol] + H+ [cytosol] + Molybdate [cytosol] + Phosphate [cytosol]
   Genes: (modA [UTI89_C0761] and modB [UTI89_C0762] and modC [UTI89_C0763]) or (cysA [UTI89_C2755] and cysU [UTI89_C2757] and cysW [UTI89_C2756] and sbp [UTI89_C4501]) or (cysA [UTI89_C2755] and cysP [UTI89_C2758] and cysU [UTI89_C2757] and cysW [UTI89_C2756])
   Rhea 22020, 22023; MetaNetX MNXR101689

71. Ammonia reversible transport (periplasm)
   Ammonium [periplasm] <=> Ammonium [cytosol]
   Genes: amtB [UTI89_C0479] (can also be spontaneous)
   Rhea 28749, 28748; MetaNetX MNXR101950

72. Nitrious oxide transport (diffusion)
   Nitrous oxide [periplasm] <=> Nitrous oxide [cytosol]
   Genes: none (spontaneous)
   MetaNetX MNXR101797

73. Magnesium (Mg+2) transport in/out via proton antiport (periplasm)
   2 H+ [cytosol] + Magnesium [periplasm] <=> 2 H+ [periplasm] + Magnesium [cytosol]
   MetaNetX MNXR101508

74. Sodium proton antiporter (H:NA is 1.5) (periplasm)
   3 H+ [periplasm] + 2 Sodium [cytosol] => 3 H+ [cytosol] + 2 Sodium [periplasm]
   Genes: nhaB [UTI89_C1372]
   Rhea 29249, 29250; MetaNetX MNXR101914

75. Sodium proton antiporter (H:NA is 2) (periplasm)
   2 H+ [periplasm] + Sodium [cytosol] => 2 H+ [cytosol] + Sodium [periplasm]
   Genes: nhaA [UTI89_C0022]
   Rhea 29252, 29251; MetaNetX MNXR101915

76. Magnesium (+2) transport in via diffusion
   Magnesium [periplasm] => Magnesium [cytosol]
   Genes: corA [UTI89_C4379]
   Rhea 29827, 29828; MetaNetX MNXR101507

77. Magnesium (Mg+2) ABC transporter (ubtake, periplasm), EC 3.6.3.2
   ATP [cytosol] + H2O [cytosol] + Magnesium [periplasm] => ADP [cytosol] + H+ [cytosol] + Magnesium [cytosol] + Phosphate [cytosol]
   Genes: mgtA [UTI89_C4847]
   Rhea 10261, 10262; MetaNetX MNXR101505

78. NO transport (diffusion)
   Nitric oxide [periplasm] <=> Nitric oxide [cytosol]
   Genes: none (spontaneous)
   MetaNetX MNXR101998

79. O2 transport via diffusion (periplasm)
   O2 [periplasm] <=> O2 [cytosol]
   Genes: none (spontaneous)
   MetaNetX MNXR102090

80. Phosphate reversible transport via symport (periplasm)
   H+ [periplasm] + Phosphate [periplasm] <=> H+ [cytosol] + Phosphate [cytosol]
   Genes: pitB [UTI89_C3409]
   Rhea 29939, 29941; MetaNetX MNXR102872

81. Phosphate transport via ABC system (uptake, periplasm), EC 3.6.3.27
   ATP [cytosol] + H2O [cytosol] + Phosphate [periplasm] => ADP [cytosol] + H+ [cytosol] + 2 Phosphate [cytosol]
   Genes: pstA [UTI89_C4278] and pstB [UTI89_C4277] and pstC [UTI89_C4279] and pstS [UTI89_C4280]
   Rhea 24441, 24442; MetaNetX MNXR102870

82. Selenite transport via proton symport (periplasm)
   H+ [periplasm] + Selenite [periplasm] => H+ [cytosol] + Selenite [cytosol]
   Genes: cysA [UTI89_C2755] and cysP [UTI89_C2758] and cysU [UTI89_C2757] and cysW [UTI89_C2756]
   MetaNetX MNXR104445

83. Selenate glutathione reductase
   4 Reduced glutathione + 2 H+ + Selenite => Selenodiglutathione + Oxidized glutathione + 3 H2O  (cytosol)
   Rhea 34906, 34903; KEGG R09367; MetaNetX MNXR104318

84. Selenate glutathione reductase II
   Selenodiglutathione + H+ + NADPH => Glutathiolselenolate + Reduced glutathione + NADP+  (cytosol)
   MetaNetX MNXR104319

85. Selenate glutathione reductase III
   Glutathiolselenolate + NADPH => Reduced glutathione + NADP+ + Selenide  (cytosol)
   MetaNetX MNXR104320

86. Arsenate reductase, EC 1.20.4.1
   Arsenate + 2 Reduced glutathione => Arsenite + Oxidized glutathione + H2O  (cytosol)
   Genes: arsC [UTI89_C4021] and grxB [UTI89_C1189]
   MetaNetX MNXR96113

87. SO2 transport via diffusion (periplasm)
   Sulfur dioxide [periplasm] <=> Sulfur dioxide [cytosol]
   Genes: none (spontaneous)
   MetaNetX MNXR104456

88. Sulfate transport in via proton symport (periplasm to cytoplasm)
   H+ [periplasm] + Sulfate [periplasm] => H+ [cytosol] + Sulfate [cytosol]
   Genes: ychM [UTI89_C1400]
   Rhea 28575, 28574; MetaNetX MNXR104466

89. Sulfate transport via ABC system (periplasm), EC 3.6.3.25
   ATP [cytosol] + H2O [cytosol] + Sulfate [periplasm] => ADP [cytosol] + H+ [cytosol] + Phosphate [cytosol] + Sulfate [cytosol]
   Genes: (cysA [UTI89_C2755] and cysP [UTI89_C2758] and cysU [UTI89_C2757] and cysW [UTI89_C2756]) or (modA [UTI89_C0761] and modB [UTI89_C0762] and modC [UTI89_C0763]) or (cysA [UTI89_C2755] and cysU [UTI89_C2757] and cysW [UTI89_C2756] and sbp [UTI89_C4501])
   Rhea 10192, 10193; MetaNetX MNXR104655

90. Thiosulfate transport via ABC system (periplasm), EC 3.6.3.25
   ATP [cytosol] + H2O [cytosol] + Thiosulfate [periplasm] => ADP [cytosol] + H+ [cytosol] + Phosphate [cytosol] + Thiosulfate [cytosol]
   Genes: (cysA [UTI89_C2755] and cysP [UTI89_C2758] and cysU [UTI89_C2757] and cysW [UTI89_C2756]) or (cysA [UTI89_C2755] and cysU [UTI89_C2757] and cysW [UTI89_C2756] and sbp [UTI89_C4501])
   Rhea 29872, 29873; MetaNetX MNXR104964

91. Tungstate transport via ABC system (periplasm), EC 3.6.3.55
   ATP [cytosol] + H2O [cytosol] + Tungstate [periplasm] => ADP [cytosol] + H+ [cytosol] + Phosphate [cytosol] + Tungstate [cytosol]
   Genes: modA [UTI89_C0761] and modB [UTI89_C0762] and modC [UTI89_C0763]
   Rhea 35030, 35028; MetaNetX MNXR104978

92. Selenate transport via proton symport (periplasm)
   2 H+ [periplasm] + Selenate [periplasm] => 2 H+ [cytosol] + Selenate [cytosol]
   Genes: cysA [UTI89_C2755] and cysP [UTI89_C2758] and cysU [UTI89_C2757] and cysW [UTI89_C2756]
   MetaNetX MNXR104328

93. Salmochelin S4 Fe III binding spontaneous
   Iron (Fe3+) + Salmochelin-S4 => Salmochelin-S4-Fe-III  (extracellular space)
   Genes: none (spontaneous)
   MetaNetX MNXR104257

94. Salmochelin S4 Fe III transport via ABC system periplasm
   ATP [cytosol] + H2O [cytosol] + Salmochelin-S4-Fe-III [periplasm] => ADP [cytosol] + H+ [cytosol] + Phosphate [cytosol] + Salmochelin-S4-Fe-III [cytosol]
   Genes: fepB [UTI89_C0594] and fepC [UTI89_C0590] and fepD [UTI89_C0592] and fepG [UTI89_C0591]
   MetaNetX MNXR104256

95. Salmochelin s2 Fe III sequestration
   Iron (Fe3+) + Salmochelin-S2 => Salmochelin-S2-Fe-III  (extracellular space)
   Genes: none (spontaneous)
   MetaNetX MNXR104248

96. Salmochelin s2 Fe III import
   H+ [periplasm] + Salmochelin-S2-Fe-III [extracellular space] => H+ [cytosol] + Salmochelin-S2-Fe-III [periplasm]
   Genes: iroN [UTI89_C1118]
   MetaNetX MNXR104249

97. Salmochelin s2 Fe III transport via ABC system periplasm
   ATP [cytosol] + H2O [cytosol] + Salmochelin-S2-Fe-III [periplasm] => ADP [cytosol] + H+ [cytosol] + Phosphate [cytosol] + Salmochelin-S2-Fe-III [cytosol]
   Genes: fepB [UTI89_C0594] and fepC [UTI89_C0590] and fepD [UTI89_C0592] and fepG [UTI89_C0591]
   MetaNetX MNXR104247

98. Cadmium (Cd+2) ABC transporter (periplasm), EC 3.6.3.46, 3.6.3.3
   ATP [cytosol] + Cadmium [cytosol] + H2O [cytosol] => ADP [cytosol] + Cadmium [periplasm] + H+ [cytosol] + Phosphate [cytosol]
   Genes: zntA [UTI89_C3984]
   Rhea 12134, 12135; MetaNetX MNXR96495

99. Cadmium (+2) transport in via permease (no H+)
   Cadmium [periplasm] => Cadmium [cytosol]
   Genes: zupT [UTI89_C3477]
   Rhea 28709, 28708; MetaNetX MNXR96499

100. Cadmium (Cd+2) transport out via proton antiport (periplasm)
   Cadmium [cytosol] + H+ [periplasm] => Cadmium [periplasm] + H+ [cytosol]
   Genes: yiiP [UTI89_C4498] or UTI89_C0749
   Rhea 28740, 28741; MetaNetX MNXR96497

101. Cobalt (Co+2) ABC transporter (periplasm)
   ATP [cytosol] + Co2+ [cytosol] + H2O [cytosol] => ADP [cytosol] + Co2+ [periplasm] + H+ [cytosol] + Phosphate [cytosol]
   Genes: zntA [UTI89_C3984]
   Rhea 32782, 32779; MetaNetX MNXR96819

102. Cobalt transport in via permease (no H+)
   Co2+ [periplasm] => Co2+ [cytosol]
   Genes: zupT [UTI89_C3477] or corA [UTI89_C4379]
   Rhea 28579, 28580; MetaNetX MNXR96821

103. Cobalt (Co+2) transport out via proton antiport (periplasm)
   Co2+ [cytosol] + H+ [periplasm] => Co2+ [periplasm] + H+ [cytosol]
   Genes: UTI89_C0749 or yiiP [UTI89_C4498]
   MetaNetX MNXR96820

104. Potassium ABC transporter (periplasm), EC 3.6.3.10, 3.6.3.12
   ATP [cytosol] + H2O [cytosol] + Potassium [periplasm] => ADP [cytosol] + H+ [cytosol] + Potassium [cytosol] + Phosphate [cytosol]
   Genes: (kdpA [UTI89_C0702] and kdpB [UTI89_C0701] and kdpC [UTI89_C0700]) or (kdpA [UTI89_C0702] and kdpB [UTI89_C0701] and kdpC [UTI89_C0700] and UTI89_C0703)
   Rhea 16777, 16778; MetaNetX MNXR100657

105. Potassium transport out via proton antiport (periplasm)
   H+ [periplasm] + Potassium [cytosol] => H+ [cytosol] + Potassium [periplasm]
   Genes: chaA [UTI89_C1411] or cmr [UTI89_C0845] or kefB [UTI89_C3853] or kefC [UTI89_C0053]
   Rhea 29470, 29467; MetaNetX MNXR100939

106. Potassium transport in via proton symport (periplasm)
   H+ [periplasm] + Potassium [periplasm] => H+ [cytosol] + Potassium [cytosol]
   Genes: (sapD [UTI89_C1568] and trkA [UTI89_C3734] and trkH [UTI89_C4434]) or kch [UTI89_C1449] or kup [UTI89_C4302]
   Rhea 28490, 28493; MetaNetX MNXR100951

107. Nickle (Ni+2) ABC transporter (periplasm), EC 3.6.3.24
   ATP [cytosol] + H2O [cytosol] + Nickel [cytosol] => ADP [cytosol] + H+ [cytosol] + Nickel [periplasm] + Phosphate [cytosol]
   Genes: zntA [UTI89_C3984]
   Rhea 15560, 15559; MetaNetX MNXR101955

108. Nickel (+2) transport in via permease (no H+)
   Nickel [periplasm] => Nickel [cytosol]
   Genes: corA [UTI89_C4379]
   Rhea 29833, 29831; MetaNetX MNXR101958

109. Nickle (Ni+2) transport out via proton antiport (periplasm)
   H+ [periplasm] + Nickel [cytosol] => H+ [cytosol] + Nickel [periplasm]
   Genes: yiiP [UTI89_C4498] or UTI89_C0749
   MetaNetX MNXR101956

110. Nickel transport via ABC system (uptake, periplasm), EC 3.6.3.24
   ATP [cytosol] + H2O [cytosol] + Nickel [periplasm] => ADP [cytosol] + H+ [cytosol] + Nickel [cytosol] + Phosphate [cytosol]
   Genes: (nikA [UTI89_C3993] and nikB [UTI89_C3994] and nikC [UTI89_C3995] and nikD [UTI89_C3996] and nikE [UTI89_C3997]) or mgtA [UTI89_C4847]
   Rhea 15557, 15558; MetaNetX MNXR101959

111. Nitrite transport in via proton symport, reversible (periplasm)
   H+ [periplasm] + Nitrite [periplasm] <=> H+ [cytosol] + Nitrite [cytosol]
   Genes: nirC [UTI89_C3871] or narK [UTI89_C1420]
   MetaNetX MNXR101984

112. Nitrate transport in via nitrite antiport (periplasm)
   Nitrite [cytosol] + Nitrate [periplasm] => Nitrite [periplasm] + Nitrate [cytosol]
   Genes: narK [UTI89_C1420]
   Rhea 28746, 28743; MetaNetX MNXR101995

113. Manganese (Mn+2) transport out via proton antiport (periplasm)
   H+ [periplasm] + Manganese [cytosol] => H+ [cytosol] + Manganese [periplasm]
   Genes: yiiP [UTI89_C4498] or UTI89_C0749
   MetaNetX MNXR101669

114. Manganese transport in via permease (no H+)
   Manganese [periplasm] => Manganese [cytosol]
   Genes: zupT [UTI89_C3477]
   Rhea 28702, 28699; MetaNetX MNXR101670

115. Zinc (Zn+2) ABC transporter, efflux (periplasm), EC 3.6.3.5
   ATP [cytosol] + H2O [cytosol] + Zinc [cytosol] => ADP [cytosol] + H+ [cytosol] + Phosphate [cytosol] + Zinc [periplasm]
   Genes: zntA [UTI89_C3984]
   Rhea 20622, 20624; MetaNetX MNXR105277

116. Zinc transport in via permease (no H+)
   Zinc [periplasm] => Zinc [cytosol]
   Genes: zupT [UTI89_C3477]
   Rhea 29353, 29351; MetaNetX MNXR105280

117. Zinc (Zn+2) transport out via proton antiport (periplasm)
   H+ [periplasm] + Zinc [cytosol] => H+ [cytosol] + Zinc [periplasm]
   Genes: yiiP [UTI89_C4498] or UTI89_C0749
   Rhea 28842, 28840; MetaNetX MNXR105278

118. Zinc (Zn+2) transport via ABC system (periplasm), EC 3.6.3.5
   ATP [cytosol] + H2O [cytosol] + Zinc [periplasm] => ADP [cytosol] + H+ [cytosol] + Phosphate [cytosol] + Zinc [cytosol]
   Genes: znuA [UTI89_C2061] and znuB [UTI89_C2063] and znuC [UTI89_C2062]
   Rhea 29796, 29798; MetaNetX MNXR105281